# Delta1 homodimer

Organism: Homo sapiens
Source: CORUM
Cell line: HEK 293T cells
Purification: anti tag coimmunoprecipitation
Reference: PMID 12794186

Subunits (1):
- DLL1 (delta like canonical Notch ligand 1): Delta-like protein 1; 2 copies

Functions: Notch signaling pathway
